# GALNT18
Organism: Homo sapiens
Identifier: Q6P9A2
Protein name: Polypeptide N-acetylgalactosaminyltransferase 18

Regulation collected from pathway and interaction resources:
- AR (Androgen receptor) regulates transcription of GALNT18 [HTRIdb; PMID 20610535]
- NR1I2 (Nuclear receptor subfamily 1 group I member 2) induces transcription of GALNT18 [HTRI, HTRIdb, DoRothEA confidence D; PMID 19129222]

Intercellular roles and location: intracellular, transmembrane, transmembrane predicted